Escherichia EspF to Tight junction-Actin signaling pathway
KEGG network element N01288, Homo sapiens
Type: Pathogen

Definition:
EspF -| TJP1

Steps:
(1) EspF (espF) inhibits TJP1.

Perturbants:
  K12786 (EspF)  espF; LEE-encoded effector EspF

Genes:
  TJP1; tight junction protein 1 (GeneID 7082)

Network maps:
  Pathogenic Escherichia coli (nt06180)

Pathways:
  Pathogenic Escherichia coli infection (hsa05130)

Diseases:
  Enterohemorrhagic Escherichia coli (EHEC) infection (H00277)
  Enteropathogenic Escherichia coli (EPEC) infection (H00278)

References:
  Peralta-Ramirez J et al. EspF Interacts with nucleation-promoting factors to recruit junctional proteins into pedestals for pedestal maturation and disruption of paracellular permeability. Infect Immun 76:3854-68 (2008) doi:10.1128/IAI.00072-08
  Hua Y et al. Clever Cooperation: Interactions Between EspF and Host Proteins. Front Microbiol 9:2831 (2018) doi:10.3389/fmicb.2018.02831
